Gluconeogenesis in Leptospira interrogans serogroup Icterohaemorrhagiae serovar copenhageni (strain Fiocruz L1-130)

Class: Carbohydrate biosynthesis

Member: Fructose-1,6-bisphosphatase class 1, gene fbp (LIC_11707), UniProt Q72RN8, EC 3.1.3.11
  beta-D-fructose 1,6-bisphosphate + H2O = beta-D-fructose 6-phosphate + phosphate [RHEA:11064]
  Cofactors: Mg(2+)
  Location: Cytoplasm
  Evidence for the pathway: by sequence model
Member: Phosphoenolpyruvate carboxykinase (ATP), gene pckA (LIC_10216), UniProt Q72VT0, EC 4.1.1.49
  oxaloacetate + ATP = phosphoenolpyruvate + ADP + CO2 [RHEA:18617]
  Cofactors: Mn(2+)
  Location: Cytoplasm
  Function: Involved in the gluconeogenesis. Catalyzes the conversion of oxaloacetate (OAA) to phosphoenolpyruvate (PEP) through direct phosphoryl transfer between the nucleoside triphosphate and OAA.
  Evidence for the pathway: by sequence model
Member: Glucose-6-phosphate isomerase, gene pgi (LIC_13105), UniProt Q72MT7, EC 5.3.1.9
  alpha-D-glucose 6-phosphate = beta-D-fructose 6-phosphate [RHEA:11816]
  Location: Cytoplasm
  Evidence for the pathway: by sequence model
Member: Triosephosphate isomerase, gene tpiA (LIC_12094), UniProt Q72QL9, EC 5.3.1.1
  D-glyceraldehyde 3-phosphate = dihydroxyacetone phosphate [RHEA:18585]
  Location: Cytoplasm
  Evidence for the pathway: by sequence model
